Pathway figure: Wnt/Bcatenin signaling pathway
Paper: RNF43 and ZNRF3 in Wnt Signaling - A Master Regulator at the Membrane. Fiona Farnhammer, et al. Int J Stem Cells. 2023;16(4). PMC10686798, F1
Candidate Homo sapiens genes, from OCR of the figure and alias matching: LRP5, LRP6, LGR5, LGR4, RNF43, ZNRF3, APC, CTNNB1

Caption: Overview of Wnt/βcatenin signaling pathway. The absence of Wnt ligands induces the phosphorylation of β-catenin by the destruction complex. The complex comprises the scaffold protein AXIN, APC, and the GSK3β and CK1α. Without Wnt ligands, β-catenin undergoes GSK3β mediated phosphorylation, followed by ubiquitination facilitated by β-TrCP for proteasomal degradation. Therefore, target genes of Wnt signaling are not activated. Activation of the canonical pathway ensues upon the binding of secreted canonical Wnt ligands to FZD receptors and LRP co-receptors. Subsequently, CK1α and GSK3β phosphorylate LRP receptors, facilitating the recruitment of DVL proteins to the plasma membrane. As a result, β-catenin experiences stabilization and accumulation, and subsequently translocates into the nucleus. Within the nucleus, β-catenin forms an active complex with LEF/TCF proteins by displacing TLE/Gaucho complexes and recruiting co-activators involved in histone modification. This transcriptional switch triggers a multitude of alterations in cellular processes
